Ortholog: acetone monooxygenase (methyl acetate-forming)
KEGG ortholog K18371
Symbol: acmA
EC: 1.14.13.226

Reactions catalysed:
- Acetone + NADPH + H+ + Oxygen <=> Methyl acetate + NADP+ + H2O (R10704)

Pathways:
- Butanoate metabolism (map00650)
- Metabolic pathways (map01100)

Functional classification:
- Enzymes > 1. Oxidoreductases > 1.14  Acting on paired donors, with incorporation or reduction of molecular oxygen > 1.14.13  With NADH or NADPH as one donor, and incorporation of one atom of oxygen into the other donor > 1.14.13.226  acetone monooxygenase (methyl acetate-forming)

Cross-references:
- COG: COG2072

References:
- Kotani T et al. Novel acetone metabolism in a propane-utilizing bacterium, Gordonia sp. strain TY-5. J Bacteriol 189:886-93 (2007) doi:10.1128/JB.01054-06
